Organism: Saccharomyces cerevisiae S288C

Components:
- SGD1 (Suppressor of glycerol defect protein 1, UniProt Q06132)
- FAL1 (ATP-dependent RNA helicase FAL1, UniProt Q12099)

EC: 3.6.4.13
Rhea reactions: RHEA:13065
Evidence: physical interaction evidence used in manual assertion (ECO:0000353); intact:EBI-11303075
References: PMID 31994962, PMID 21576267

Complex: FAL1-SGD1 complex
Complex Portal accession: CPX-242

ATP-dependent RNA helicase complex required for efficient pre-rRNA processing at the A0, A1 and A2 sites necessary for early steps in maturation of the 18S rRNA of the small ribosomal subunit processome complex (CPX-1604).

Gene Ontology: RNA helicase activity (GO:0003724); maturation of SSU-rRNA from tricistronic rRNA transcript (SSU-rRNA, 5.8S rRNA, LSU-rRNA) (GO:0000462); FAL1-SGD1 complex (GO:0097078)